Organism: Homo sapiens
Source: scConnect, family

Members (3):
- ATP12A, ATP4A, ATP4B

Category: H+/K+-ATPases